Organism: Rattus norvegicus
Source: CORUM
Cell line: retinal Mueller cells
Purification: coimmunoprecipitation; cross-linking studies
Reference: PMID 16206160

Subunits (2):
- Dmd (dystrophin): Dystrophin
- Kcnj10 (potassium inwardly-rectifying channel, subfamily J, member 10): ATP-sensitive inward rectifier potassium channel 10

Complex: Kir4.1-dystrophin complex, retinal Mueller cells
The authors describe that interactions between the DGC, Kir4.1, and AQP4 may influence the efficiency of the glial (K+)o buffering function.
Functions: cation transmembrane transporter activity; cation transport; ion channel activity; plasma membrane
